Saccharomyces cerevisiae S288C: enzymatic reactions outside pathways, EC 3.5

Source: YeastCyc

Reactions:
- acetamide + H2O => acetate + ammonium (EC 3.5.1.4; RXN-14728)
   enzyme: putative amidase, encoded by AMD2 (YDR242W)
   enzyme: amidase, encoded by NTA1 (YJR062C)
- propionamide + H2O => propanoate + ammonium (EC 3.5.1.4; RXN-14727)
   enzyme: putative amidase, encoded by AMD2 (YDR242W)
   enzyme: amidase, encoded by NTA1 (YJR062C)
- 5-methylcytosine + H2O + H+ <=> thymine + ammonium (EC 3.5.4.1; RXN-14197)
   enzyme: 5-methylcytosine deaminase, encoded by FCY1 (YPR062W); cofactors: Zn2+; evidence: experimental, PMID 9000374
- H+ + 5-fluorocytosine + H2O <=> 5-fluorouracil + ammonium (EC 3.5.4.1; RXN-14129)
   enzyme: 5-fluorocytosine deaminase, encoded by FCY1 (YPR062W); cofactors: Zn2+; evidence: experimental, PMID 9000374
- H+ + an adenine34 in tRNA + H2O => a hypoxanthine 34 in tRNAs + ammonium (EC 3.5.4.33; RXN-13997)
   enzyme: tRNA(adenine34) deaminase, gene not recorded (protein CPX-1742)
- H+ + an adenine37 in tRNAala + H2O <=> a hypoxanthine37 in tRNAala + ammonium (EC 3.5.4.34; RXN-13996)
   enzyme: tRNA-specific adenosine deaminase subunit, encoded by TAD1 (YGL243W)
- a [histone]-N6-acetyl-L-lysine + H2O => a [histone]-L-lysine + acetate (EC 3.5.1.98; 3.5.1.98-RXN)
   enzyme: histone deacetylase, encoded by HOS1 (YPR068C), HOS3 (YPL116W)
- acrylamide + H2O => ammonium + acrylate (EC 3.5.1.4; R311-RXN)
   enzyme: amidase, encoded by NTA1 (YJR062C), AMD2 (YDR242W)
- pyrazinamide + H2O => ammonium + pyrazine-2-carboxylate (EC 3.5.1.4; PYRAZIN-RXN)
   enzyme: putative amidase, encoded by AMD2 (YDR242W)
   enzyme: amidase, encoded by NTA1 (YJR062C)
- 2 H+ + H2O + (S)-ureidoglycolate <=> 2 ammonium + CO2 + glyoxylate (EC 3.5.1.116; UREIDOGLYCOLATE-HYDROLASE-RXN)
   enzyme: ureidoglycolate hydrolase, encoded by DAL3 (YIR032C)
- (indol-3-yl)acetamide + H2O => (indol-3-yl)acetate + ammonium (EC 3.5.1.4; RXNN-404)
   enzyme: amidase, encoded by NTA1 (YJR062C), AMD2 (YDR242W)
- H+ + H2O + guanine <=> ammonium + xanthine (EC 3.5.4.3; GUANINE-DEAMINASE-RXN)
   enzyme: guanine deaminase, encoded by GUD1 (YDL238C); evidence: experimental, PMID 15565584
   enzyme: GUanine Deaminase, encoded by GUD1 (YDL238C)
- 4-guanidinobutyramide + H2O => ammonium + 4-guanidinobutanoate (EC 3.5.1.4; GUANIDINOBUTANAMIDE-NH3-RXN)
   enzyme: amidase, encoded by NTA1 (YJR062C), AMD2 (YDR242W)
- H+ + H2O + 2'-deoxycytidine <=> 2'-deoxyuridine + ammonium (EC 3.5.4.5; CYTIDEAM-RXN)
   enzyme: 2'-deoxycytidine deaminase, encoded by CDD1 (YLR245C); evidence: experimental, PMID 10501935
- H+ + AMP + H2O <=> IMP + ammonium (EC 3.5.4.17, 3.5.4.6; AMP-DEAMINASE-RXN)
   enzyme: AMD1, encoded by AMD1 (YML035C)
- H2O + a monocarboxylic acid amide => a monocarboxylate + ammonium (EC 3.5.1.4; AMIDASE-RXN)
   enzyme: amidase, encoded by NTA1 (YJR062C), AMD2 (YDR242W)
- a nitrile + 2 H2O => a carboxylate + ammonium (EC 3.5.5.1; 3.5.5.1-RXN)
   enzyme: nitrilase, encoded by NIT3 (YLR351C), NIT2 (YJL126W), NIT1 (YIL164C)
- a [protein]-N4-(N-acetyl-β-D-glucosaminyl)-L-asparagine + H2O => N-acetyl-β-glucosaminylamine + a [protein]-L-aspartate + H+ (EC 3.5.1.52; 3.5.1.52-RXN)
   enzyme: peptide:N-glycanase, encoded by PNG1 (YPL096W)
- a 6-(N-acetyl-α-D-glucosaminyl)-1-phosphatidyl-1D-myo-inositol + H2O => 6-(α-D-glucosaminyl)-1-phosphatidyl-1D-myo-inositol + acetate (EC 3.5.1.89; 3.1.1.69-RXN)
   enzyme: N-acetylglucosaminylphosphatidylinositol de-N-acetylase, encoded by GPI12 (YMR281W)
- Man9GlcNAc2-[protein]  (isomer 9A1,2,3B1,2,3) + H2O => a [protein]-L-aspartate + α-D-Man-(1→2)-α-D-Man-(1→2)-α-D-Man-(1→3)-[α-D-Man-(1→2)-α-D-Man-(1→3)-[α-D-Man-(1→2)-α-D-Man-(1→6)]-α-D-Man-(1→6)]-β-D-Man-(1→4)-β-D-GlcNAc-(1→4)-α-D-glucosaminylamine (EC 3.5.1.52; RXN-18912)
   enzyme: peptide:N-glycanase, encoded by PNG1 (YPL096W)
- 3-phenylpropionitrile + 2 H2O => 3-phenylpropanoate + ammonium (EC 3.5.5.1; RXN-18229)
   enzyme: nitrilase, encoded by NIT1 (YIL164C)
- an N-terminal L-glutaminyl-[protein] + H2O => an N-terminal L-glutamyl-[protein] + ammonium (EC 3.5.1.122; RXN-17879)
   enzyme: protein N-terminal glutamine amidohydrolase, encoded by NTA1 (YJR062C); evidence: experimental, PMID 7744855
- an N-terminal L-asparaginyl-[protein] + H2O => an N-terminal L-aspartyl-[protein] + ammonium (EC 3.5.1.121; RXN-17849)
   enzyme: protein N-terminal asparagine amidohydrolase, encoded by NTA1 (YJR062C); evidence: experimental, PMID 7744855
- 2-hydroxyisobutyramide + H2O => 2-hydroxy-2-methylpropanoate + ammonium (EC 3.5.1.4; RXN-17608)
   enzyme: putative amidase, encoded by AMD2 (YDR242W)
   enzyme: amidase, encoded by NTA1 (YJR062C)
- 2-hydroxy-2-methylpropanenitrile + 2 H2O <=> 2-hydroxy-2-methylpropanoate + ammonium (EC 3.5.5.1; RXN-17607)
   enzyme: nitrilase, encoded by NIT1 (YIL164C)
- (R)-N-formyl-β-hydroxy-L-kynurenine + H2O => (R)-β-hydroxy-L-kynurenine + formate + H+ (EC 3.5.1.9; RXN-17150)
   enzyme: arylformamidase, encoded by BNA7 (YDR428C)
- 3 H+ + H2O + urea-1-carboxylate => 2 ammonium + 2 CO2 (EC 3.5.1.54; ALLOPHANATE-HYDROLASE-RXN)
   enzyme: allophanate hydrolase, encoded by DUR1,2 (YBR208C); activated by Mg2+ (allosteric); evidence: experimental, PMID 5495729
